Operon: corA
Organism: Escherichia coli K-12 MG1655
Source: RegulonDB 14.5
Location: 4001426-4002376, forward strand
Promoter sequences: the transcription start is the capital letter

Genes in order:
1. corA (b3816): Ni(2+)/Co(2+)/Mg(2+) transporter

Transcription units:
- corA, from promoter corAp (sigma70), start -232 from corA, sequence gttctgtggtgttctgttgcgtgttgacggcaaaattttgctggcgtaacatgcgcgcacGatcactctaagaggacattc. Weak evidence, PMID 8314774.
